SynGO synapse annotation of Sv2b
Organism: Rattus norvegicus
Type: Gene Ontology causal activity model
Rationale: Figure 5: SV2B is enriched in the synaptic vesicle fraction 24/10/2017 Pim - Authors note; "Proteins with an iTRAQ ratio of more than 2.5 are considered to be significantly enriched in the docked synaptic vesicle fraction." The ratio for this protein is 1. - Based on the known transmembrane topology of the protein, the "integral component of ... membrane" term was chosen. 19/01/2021 Dnyanada: PMID: 31959215 added to this annotation uses immunoEM data to demonstrate localisation of SV2 to synaptic vesicles. The anti-SV2 antibody used in the study is not isoform-specific and was added to the additional literature field for all SV2 CC annotations.. Experimental description: Result section, First sentence: To isolate docking complexes from RAT brain, we first prepared synaptosomes and subjected them to limited proteolysis to dissociate pre- and postsynaptic membranes
Gene products: Sv2b

Annotated activities:
1. activity of Sv2b [cell fractionation, mass spectrometry: PMID 23622064]
   occurs in: synaptic vesicle membrane (part of cerebral hemisphere) [PMID 23622064]